A KEGG reference pathway (all organisms) (part 2 of 3)

Reaction sequence 1
23. (3R)-3-Hydroxytetradecanoyl-[acyl-carrier protein] <=> trans-Tetradec-2-enoyl-[acp]. Reaction R04568: (3R)-3-Hydroxytetradecanoyl-[acyl-carrier protein] <=> trans-Tetradec-2-enoyl-[acp] + H2O [EC 2.3.1.85, 2.3.1.86, 4.2.1.59, 2.3.1.-, 4.2.1.-]. Catalysed by fatty acid synthase, animal type (FASN, K00665); fatty acid synthase subunit beta, fungi type (FAS1, K00668); 3-hydroxyacyl-[acyl-carrier protein] dehydratase / trans-2-decenoyl-[acyl-carrier protein] isomerase (fabA, K01716); 3-hydroxyacyl-[acyl-carrier-protein] dehydratase (fabZ, K02372); fatty acid synthase, bacteria type (fas, K11533); UDP-3-O-[3-hydroxymyristoyl] N-acetylglucosamine deacetylase / 3-hydroxyacyl-[acyl-carrier-protein] dehydratase (lpxC-fabZ, K16363); 3-hydroxyacyl-thioester dehydratase, animal type (HTD2, K22540); 3-hydroxyacyl-thioester dehydratase, fungi type (HTD2, K22541). Genes: human FASN, HTD2; budding yeast FAS1, HTD2; Arabidopsis AT2G22230, AT5G10160; E. coli fabA, fabZ.
24. trans-Tetradec-2-enoyl-[acp] <=> Tetradecanoyl-[acp]. Reaction R04966: Tetradecanoyl-[acp] + NAD+ <=> trans-Tetradec-2-enoyl-[acp] + NADH + H+ [EC 1.3.1.9, 2.3.1.-]. Catalysed by enoyl-[acyl-carrier protein] reductase I (fabI, K00208); enoyl-[acyl-carrier protein] reductase / trans-2-enoyl-CoA reductase (NAD+) (fabV, ter, K00209); enoyl-[acyl-carrier protein] reductase II (fabK, K02371); fatty acid synthase, bacteria type (fas, K11533). Genes: Arabidopsis MOD1; E. coli fabI. Alternatively: Reaction R04967: Tetradecanoyl-[acp] + NADP+ <=> trans-Tetradec-2-enoyl-[acp] + NADPH + H+ [EC 1.3.1.10, 1.3.1.104, 1.3.1.39, 2.3.1.85, 2.3.1.86, 1.3.1.-]. Catalysed by enoyl-[acyl-carrier protein] reductase I (fabI, K00208); fatty acid synthase, animal type (FASN, K00665); fatty acid synthase subunit beta, fungi type (FAS1, K00668); mitochondrial enoyl-[acyl-carrier protein] reductase / trans-2-enoyl-CoA reductase (MECR, NRBF1, K07512); enoyl-[acyl-carrier protein] reductase III (fabL, K10780). Genes: human FASN, MECR; budding yeast FAS1, ETR1; Arabidopsis MOD1, AT3G45770; E. coli fabI.
25. Tetradecanoyl-[acp] + Malonyl-[acyl-carrier protein] => 3-Oxohexadecanoyl-[acp]. Reaction R04968: Tetradecanoyl-[acp] + Malonyl-[acyl-carrier protein] <=> 3-Oxohexadecanoyl-[acp] + CO2 + Acyl-carrier protein [EC 2.3.1.179, 2.3.1.41, 2.3.1.85, 2.3.1.86, 2.3.1.-]. Catalysed by 3-oxoacyl-[acyl-carrier-protein] synthase I (fabB, K00647); fatty acid synthase, animal type (FASN, K00665); fatty acid synthase subunit alpha, fungi type (FAS2, K00667); 3-oxoacyl-[acyl-carrier-protein] synthase II (fabF, OXSM, K09458); fatty acid synthase, bacteria type (fas, K11533). Genes: human FASN, OXSM; budding yeast FAS2, CEM1; Arabidopsis FAB1, AT2G04540, KASI; E. coli fabB, fabF.
26. 3-Oxohexadecanoyl-[acp] <=> (3R)-3-Hydroxypalmitoyl-[acyl-carrier protein]. Reaction R04543: (3R)-3-Hydroxypalmitoyl-[acyl-carrier protein] + NADP+ <=> 3-Oxohexadecanoyl-[acp] + NADPH + H+ [EC 1.1.1.100, 2.3.1.85, 2.3.1.86, 1.1.1.-, 2.3.1.-]. Catalysed by 3-oxoacyl-[acyl-carrier protein] reductase (fabG, OAR1, K00059); fatty acid synthase, animal type (FASN, K00665); fatty acid synthase subunit alpha, fungi type (FAS2, K00667); fatty acid synthase, bacteria type (fas, K11533); carbonyl reductase 4 / 3-oxoacyl-[acyl-carrier protein] reductase beta subunit (CBR4, K11539). Genes: human FASN, CBR4; budding yeast OAR1, FAS2; Arabidopsis AT1G24360, AT3G03980, AT3G04000, AT4G13180, AT5G18210; E. coli fabG.
27. (3R)-3-Hydroxypalmitoyl-[acyl-carrier protein] <=> trans-Hexadec-2-enoyl-[acp]. Reaction R04544: (3R)-3-Hydroxypalmitoyl-[acyl-carrier protein] <=> trans-Hexadec-2-enoyl-[acp] + H2O [EC 2.3.1.85, 2.3.1.86, 4.2.1.59, 2.3.1.-, 4.2.1.-]. Catalysed by fatty acid synthase, animal type (FASN, K00665); fatty acid synthase subunit beta, fungi type (FAS1, K00668); 3-hydroxyacyl-[acyl-carrier protein] dehydratase / trans-2-decenoyl-[acyl-carrier protein] isomerase (fabA, K01716); 3-hydroxyacyl-[acyl-carrier-protein] dehydratase (fabZ, K02372); fatty acid synthase, bacteria type (fas, K11533); UDP-3-O-[3-hydroxymyristoyl] N-acetylglucosamine deacetylase / 3-hydroxyacyl-[acyl-carrier-protein] dehydratase (lpxC-fabZ, K16363); 3-hydroxyacyl-thioester dehydratase, animal type (HTD2, K22540); 3-hydroxyacyl-thioester dehydratase, fungi type (HTD2, K22541). Genes: human FASN, HTD2; budding yeast FAS1, HTD2; Arabidopsis AT2G22230, AT5G10160; E. coli fabA, fabZ.
28. trans-Hexadec-2-enoyl-[acp] <=> Hexadecanoyl-[acp]. Reaction R04969: Hexadecanoyl-[acp] + NAD+ <=> trans-Hexadec-2-enoyl-[acp] + NADH + H+ [EC 1.3.1.9, 2.3.1.-]. Catalysed by enoyl-[acyl-carrier protein] reductase I (fabI, K00208); enoyl-[acyl-carrier protein] reductase / trans-2-enoyl-CoA reductase (NAD+) (fabV, ter, K00209); enoyl-[acyl-carrier protein] reductase II (fabK, K02371); fatty acid synthase, bacteria type (fas, K11533). Genes: Arabidopsis MOD1; E. coli fabI. Alternatively: Reaction R04970: Hexadecanoyl-[acp] + NADP+ <=> trans-Hexadec-2-enoyl-[acp] + NADPH + H+ [EC 1.3.1.10, 1.3.1.104, 1.3.1.39, 2.3.1.85, 2.3.1.86, 1.3.1.-]. Catalysed by enoyl-[acyl-carrier protein] reductase I (fabI, K00208); fatty acid synthase, animal type (FASN, K00665); fatty acid synthase subunit beta, fungi type (FAS1, K00668); mitochondrial enoyl-[acyl-carrier protein] reductase / trans-2-enoyl-CoA reductase (MECR, NRBF1, K07512); enoyl-[acyl-carrier protein] reductase III (fabL, K10780). Genes: human FASN, MECR; budding yeast FAS1, ETR1; Arabidopsis MOD1, AT3G45770; E. coli fabI.

Reaction sequence 2
1. Acetyl-CoA <=> Malonyl-CoA. Reaction R00742: ATP + Acetyl-CoA + HCO3- <=> ADP + Orthophosphate + Malonyl-CoA [EC 6.4.1.2]. Catalysed by acetyl-CoA carboxylase / biotin carboxylase 2 (ACACB, K01946); acetyl-CoA carboxylase, biotin carboxylase subunit (accC, K01961); acetyl-CoA carboxylase carboxyl transferase subunit alpha (accA, K01962); acetyl-CoA carboxylase carboxyl transferase subunit beta (accD, K01963); acetyl-CoA carboxylase biotin carboxyl carrier protein (accB, bccP, K02160); acetyl-CoA carboxylase / biotin carboxylase 1 (ACACA, K11262); acetyl-CoA/propionyl-CoA/long-chain acyl-CoA carboxylase, biotin carboxylase, biotin carboxyl carrier protein (bccA, pccA, K11263); acetyl-CoA/propionyl-CoA carboxylase carboxyl transferase subunit (accD6, K18472). Genes: human ACACB, ACACA; budding yeast HFA1, ACC1; Arabidopsis CAC2, CAC3, accD, BCCP2, CAC1, ACC1, ACC2; E. coli accC, accA, accD, accB.
2. Malonyl-CoA => Malonyl-[acyl-carrier protein]. Reaction R01626: Malonyl-CoA + Acyl-carrier protein <=> CoA + Malonyl-[acyl-carrier protein] [EC 2.3.1.39, 2.3.1.85, 2.3.1.86, 2.3.1.-]. Catalysed by [acyl-carrier-protein] S-malonyltransferase (fabD, MCAT, K00645); fatty acid synthase, animal type (FASN, K00665); fatty acid synthase subunit beta, fungi type (FAS1, K00668); fatty acid synthase, bacteria type (fas, K11533). Genes: human MCAT, FASN; budding yeast MCT1, FAS1; Arabidopsis EMB3147; E. coli fabD.
3. From the substrate of step 1: Acetyl-CoA => Acetyl-[acyl-carrier protein]. Reaction R01624: Acetyl-CoA + Acyl-carrier protein <=> CoA + Acetyl-[acyl-carrier protein] [EC 2.3.1.38, 2.3.1.85, 2.3.1.86, 2.3.1.-]. Catalysed by fatty acid synthase, animal type (FASN, K00665); fatty acid synthase subunit beta, fungi type (FAS1, K00668); fatty acid synthase, bacteria type (fas, K11533). Genes: human FASN; budding yeast FAS1.
4. Acetyl-[acyl-carrier protein] + Malonyl-[acyl-carrier protein] => Acetoacetyl-[acp]. Reaction R04355 (fabB, FASN, FAS2, fabF, fas), as in step 1 of reaction sequence 1.
- Alternative to steps 3-4: Acetyl-CoA + Malonyl-[acyl-carrier protein] => Acetoacetyl-[acp]. Reaction R10707: Acetyl-CoA + Malonyl-[acyl-carrier protein] <=> Acetoacetyl-[acp] + CoA + CO2 [EC 2.3.1.180]. Catalysed by 3-oxoacyl-[acyl-carrier-protein] synthase III (fabH, K00648); acetoacetyl-[acyl-carrier protein] synthase (fabY, K18473). Genes: Arabidopsis KAS_III; E. coli fabH.

Reaction sequence 3
1. Hexadecanoic acid => Palmitoyl-CoA. Reaction R01280: ATP + Hexadecanoic acid + CoA <=> AMP + Palmitoyl-CoA + Diphosphate [EC 6.2.1.3]. Catalysed by long-chain-fatty-acid---CoA ligase (ACSL, fadD, K01897); long-chain-fatty-acid---CoA ligase (ACSBG, K15013); long-chain-fatty-acid---CoA ligase (fadD13, K28161). Genes: human ACSL1, ACSL3, ACSL4, ACSL6, ACSL5, ACSBG1, ACSBG2; budding yeast FAA2, FAA3, FAA4, FAA1; Arabidopsis LACS2, LACS3, LACS9, LACS8, LACS1, LACS6, AAE16, AT4G11030, AAE15, LACS4, LACS7; E. coli fadD.

Further reactions
- Acyl-[acyl-carrier protein] + Malonyl-[acyl-carrier protein] => 3-Oxoacyl-[acyl-carrier protein]. Reaction R02768: Acyl-[acyl-carrier protein] + Malonyl-[acyl-carrier protein] <=> 3-Oxoacyl-[acyl-carrier protein] + CO2 + Acyl-carrier protein [EC 2.3.1.179, 2.3.1.41]. Catalysed by 3-oxoacyl-[acyl-carrier-protein] synthase I (fabB, K00647); 3-oxoacyl-[acyl-carrier-protein] synthase II (fabF, OXSM, K09458). Genes: human OXSM; budding yeast CEM1; Arabidopsis FAB1, AT2G04540, KASI; E. coli fabB, fabF.
- 3-Oxoacyl-[acyl-carrier protein] <=> (3R)-3-Hydroxyacyl-[acyl-carrier protein]. Reaction R02767: (3R)-3-Hydroxyacyl-[acyl-carrier protein] + NADP+ <=> 3-Oxoacyl-[acyl-carrier protein] + NADPH + H+ [EC 1.1.1.100, 1.1.1.-]. Catalysed by 3-oxoacyl-[acyl-carrier protein] reductase (fabG, OAR1, K00059); carbonyl reductase 4 / 3-oxoacyl-[acyl-carrier protein] reductase beta subunit (CBR4, K11539). Genes: human CBR4; budding yeast OAR1; Arabidopsis AT1G24360, AT3G03980, AT3G04000, AT4G13180, AT5G18210; E. coli fabG.
- (3R)-3-Hydroxyacyl-[acyl-carrier protein] <=> trans-2,3-Dehydroacyl-[acyl-carrier protein]. Reaction R10208: (3R)-3-Hydroxyacyl-[acyl-carrier protein] <=> trans-2,3-Dehydroacyl-[acyl-carrier protein] + H2O [EC 4.2.1.59, 4.2.1.-]. Catalysed by 3-hydroxyacyl-[acyl-carrier protein] dehydratase / trans-2-decenoyl-[acyl-carrier protein] isomerase (fabA, K01716); 3-hydroxyacyl-[acyl-carrier-protein] dehydratase (fabZ, K02372); UDP-3-O-[3-hydroxymyristoyl] N-acetylglucosamine deacetylase / 3-hydroxyacyl-[acyl-carrier-protein] dehydratase (lpxC-fabZ, K16363); 3-hydroxyacyl-thioester dehydratase, animal type (HTD2, K22540); 3-hydroxyacyl-thioester dehydratase, fungi type (HTD2, K22541). Genes: human HTD2; budding yeast HTD2; Arabidopsis AT2G22230, AT5G10160; E. coli fabA, fabZ.
- trans-2,3-Dehydroacyl-[acyl-carrier protein] <=> Acyl-[acyl-carrier protein]. Reaction R01403: Acyl-[acyl-carrier protein] + NAD+ <=> trans-2,3-Dehydroacyl-[acyl-carrier protein] + NADH + H+ [EC 1.3.1.9]. Catalysed by enoyl-[acyl-carrier protein] reductase I (fabI, K00208); enoyl-[acyl-carrier protein] reductase / trans-2-enoyl-CoA reductase (NAD+) (fabV, ter, K00209); enoyl-[acyl-carrier protein] reductase II (fabK, K02371). Genes: Arabidopsis MOD1; E. coli fabI.
- trans-2,3-Dehydroacyl-[acyl-carrier protein] <=> Acyl-[acyl-carrier protein]. Reaction R01404: Acyl-[acyl-carrier protein] + NADP+ <=> trans-2,3-Dehydroacyl-[acyl-carrier protein] + NADPH + H+ [EC 1.3.1.10, 1.3.1.104, 1.3.1.39, 1.3.1.-]. Catalysed by enoyl-[acyl-carrier protein] reductase I (fabI, K00208); fatty acid synthase, animal type (FASN, K00665); fatty acid synthase subunit beta, fungi type (FAS1, K00668); mitochondrial enoyl-[acyl-carrier protein] reductase / trans-2-enoyl-CoA reductase (MECR, NRBF1, K07512); enoyl-[acyl-carrier protein] reductase III (fabL, K10780). Genes: human FASN, MECR; budding yeast FAS1, ETR1; Arabidopsis MOD1, AT3G45770; E. coli fabI.
- Hexadecanoyl-[acp] + Malonyl-[acyl-carrier protein] => 3-Oxostearoyl-[acp]. Reaction R07762: Hexadecanoyl-[acp] + Malonyl-[acyl-carrier protein] <=> 3-Oxostearoyl-[acp] + Acyl-carrier protein + CO2 [EC 2.3.1.179, 2.3.1.199, 2.3.1.41, 2.3.1.-]. Catalysed by 3-oxoacyl-[acyl-carrier-protein] synthase I (fabB, K00647); 3-oxoacyl-[acyl-carrier-protein] synthase II (fabF, OXSM, K09458); fatty acid synthase, bacteria type (fas, K11533). Genes: human OXSM; budding yeast CEM1; Arabidopsis FAB1, AT2G04540, KASI; E. coli fabB, fabF.
- 3-Oxostearoyl-[acp] <=> (3R)-3-Hydroxyoctadecanoyl-[acyl-carrier protein]. Reaction R07763: 3-Oxostearoyl-[acp] + NADPH + H+ <=> (3R)-3-Hydroxyoctadecanoyl-[acyl-carrier protein] + NADP+ [EC 1.1.1.100, 2.3.1.-]. Catalysed by 3-oxoacyl-[acyl-carrier protein] reductase (fabG, OAR1, K00059); fatty acid synthase, bacteria type (fas, K11533). Genes: budding yeast OAR1; Arabidopsis AT1G24360, AT3G03980, AT3G04000, AT4G13180, AT5G18210; E. coli fabG.
- (3R)-3-Hydroxyoctadecanoyl-[acyl-carrier protein] <=> (2E)-Octadecenoyl-[acp]. Reaction R07764: (3R)-3-Hydroxyoctadecanoyl-[acyl-carrier protein] <=> (2E)-Octadecenoyl-[acp] + H2O [EC 2.3.1.-, 4.2.1.-]. Catalysed by 3-hydroxyacyl-[acyl-carrier-protein] dehydratase (fabZ, K02372); fatty acid synthase, bacteria type (fas, K11533). Genes: Arabidopsis AT2G22230, AT5G10160; E. coli fabZ.
- (2E)-Octadecenoyl-[acp] <=> Octadecanoyl-[acyl-carrier protein]. Reaction R07765: (2E)-Octadecenoyl-[acp] + NADH + H+ <=> Octadecanoyl-[acyl-carrier protein] + NAD+ [EC 1.3.1.9, 1.3.1.-, 2.3.1.-]. Catalysed by enoyl-[acyl-carrier protein] reductase I (fabI, K00208); enoyl-[acyl-carrier protein] reductase II (fabK, K02371); fatty acid synthase, bacteria type (fas, K11533). Genes: Arabidopsis MOD1; E. coli fabI.
- Octadecanoyl-[acyl-carrier protein] => Oleoyl-[acyl-carrier protein]. Reaction R03370: Octadecanoyl-[acyl-carrier protein] + 2 Reduced ferredoxin + Oxygen + 2 H+ <=> Oleoyl-[acyl-carrier protein] + 2 Oxidized ferredoxin + 2 H2O [EC 1.14.19.2]. Catalysed by acyl-[acyl-carrier protein] desaturase (FAB2, SSI2, K03921); acyl-[acyl-carrier protein] desaturase (desA2, K03922). Genes: Arabidopsis FTM1, SSI2, AT3G02610, AT3G02620, AT3G02630, AT5G16230, AT5G16240.
- Oleoyl-[acyl-carrier protein] => (9Z)-Octadecenoic acid. Reaction R02814: Oleoyl-[acyl-carrier protein] + H2O <=> Acyl-carrier protein + (9Z)-Octadecenoic acid [EC 3.1.2.14]. Catalysed by fatty acyl-ACP thioesterase A (FATA, K10782). Genes: Arabidopsis FaTA, AT4G13050.
- Octadecanoyl-[acyl-carrier protein] => Octadecanoic acid. Reaction R08163: Octadecanoyl-[acyl-carrier protein] + H2O <=> Acyl-carrier protein + Octadecanoic acid [EC 3.1.2.14]. Catalysed by fatty acyl-ACP thioesterase A (FATA, K10782). Genes: Arabidopsis FaTA, AT4G13050.
- Octanoyl-[acp] => Octanoic acid. Reaction R08157: Octanoyl-[acp] + H2O <=> Acyl-carrier protein + Octanoic acid [EC 3.1.2.21]. Catalysed by medium-chain acyl-[acyl-carrier-protein] hydrolase (MCH, K01071); fatty acyl-ACP thioesterase B (FATB, K10781). Genes: human OLAH; Arabidopsis FATB.
- Reaction R07639: trans-Dec-2-enoyl-[acp] <=> cis-Dec-3-enoyl-[acp] [EC 5.3.3.14]. Catalysed by 3-hydroxyacyl-[acyl-carrier protein] dehydratase / trans-2-decenoyl-[acyl-carrier protein] isomerase (fabA, K01716); trans-2-decenoyl-[acyl-carrier protein] isomerase (fabM, K18474). Genes: E. coli fabA.
- Reaction R10714: cis-Dec-3-enoyl-[acp] <=> n-7 Unsaturated acyl-[acyl-carrier protein].
- Decanoyl-[acp] => Decanoic acid. Reaction R08158: Decanoyl-[acp] + H2O <=> Acyl-carrier protein + Decanoic acid [EC 3.1.2.21]. Catalysed by medium-chain acyl-[acyl-carrier-protein] hydrolase (MCH, K01071); fatty acyl-ACP thioesterase B (FATB, K10781). Genes: human OLAH; Arabidopsis FATB.
- Dodecanoyl-[acyl-carrier protein] => Dodecanoic acid. Reaction R04014: Dodecanoyl-[acyl-carrier protein] + H2O <=> Acyl-carrier protein + Dodecanoic acid [EC 3.1.2.14, 3.1.2.21]. Catalysed by medium-chain acyl-[acyl-carrier-protein] hydrolase (MCH, K01071); fatty acyl-ACP thioesterase B (FATB, K10781). Genes: human OLAH; Arabidopsis FATB.
- Tetradecanoyl-[acp] => Tetradecanoic acid. Reaction R08159: Tetradecanoyl-[acp] + H2O <=> Acyl-carrier protein + Tetradecanoic acid [EC 3.1.2.14]. Catalysed by fatty acid synthase, animal type (FASN, K00665); fatty acyl-ACP thioesterase B (FATB, K10781). Genes: human FASN; Arabidopsis FATB.
- Hexadecanoyl-[acp] => Hexadecanoic acid. Reaction R01706: Hexadecanoyl-[acp] + H2O <=> Acyl-carrier protein + Hexadecanoic acid [EC 2.3.1.85, 3.1.2.14]. Catalysed by fatty acid synthase, animal type (FASN, K00665); fatty acyl-ACP thioesterase B (FATB, K10781). Genes: human FASN; Arabidopsis FATB.
- Hexadecanoyl-[acp] => Hexadecenoyl-[acyl-carrier protein]. Reaction R08161: Hexadecanoyl-[acp] + 2 Reduced ferredoxin + Oxygen + 2 H+ <=> Hexadecenoyl-[acyl-carrier protein] + 2 Oxidized ferredoxin + 2 H2O [EC 1.14.19.2]. Catalysed by acyl-[acyl-carrier protein] desaturase (FAB2, SSI2, K03921); acyl-[acyl-carrier protein] desaturase (desA2, K03922). Genes: Arabidopsis FTM1, SSI2, AT3G02610, AT3G02620, AT3G02630, AT5G16230, AT5G16240.
- Hexadecenoyl-[acyl-carrier protein] => (9Z)-Hexadecenoic acid. Reaction R08162: Hexadecenoyl-[acyl-carrier protein] + H2O <=> Acyl-carrier protein + (9Z)-Hexadecenoic acid [EC 3.1.2.14]. Catalysed by fatty acyl-ACP thioesterase A (FATA, K10782). Genes: Arabidopsis FaTA, AT4G13050.
- Hexadecanoyl-[acp] => Palmitoyl-CoA. Reaction R10700: Hexadecanoyl-[acp] + CoA <=> Palmitoyl-CoA + Acyl-carrier protein [EC 2.3.1.86, 2.3.1.-]. Catalysed by fatty acid synthase subunit beta, fungi type (FAS1, K00668); fatty acid synthase, bacteria type (fas, K11533). Genes: budding yeast FAS1.
- Malonyl-CoA + Acetyl-CoA => Long-chain fatty acid. Reaction R05188: Acetyl-CoA + n Malonyl-CoA + 2n NADPH + 2n H+ <=> Long-chain fatty acid + n CO2 + 2n NADP+ + (n+1) CoA + n H2O [EC 2.3.1.85]. Catalysed by fatty acid synthase, animal type (FASN, K00665). Genes: human FASN.
- Long-chain fatty acid => Long-chain acyl-CoA. Reaction R00390: ATP + Long-chain fatty acid + CoA <=> AMP + Diphosphate + Long-chain acyl-CoA [EC 6.2.1.3]. Catalysed by long-chain-fatty-acid---CoA ligase (ACSL, fadD, K01897); long-chain-fatty-acid---CoA ligase (ACSBG, K15013); long-chain-fatty-acid---CoA ligase (fadD13, K28161). Genes: human ACSL1, ACSL3, ACSL4, ACSL6, ACSL5, ACSBG1, ACSBG2; budding yeast FAA2, FAA3, FAA4, FAA1; Arabidopsis LACS2, LACS3, LACS9, LACS8, LACS1, LACS6, AAE16, AT4G11030, AAE15, LACS4, LACS7; E. coli fadD.
- Malonyl-CoA + Acetyl-CoA => Long-chain acyl-CoA. Reaction R05190: Acetyl-CoA + n Malonyl-CoA + 2n NADPH + 4n H+ <=> Long-chain acyl-CoA + n CoA + n CO2 + 2n NADP+ + n H2O [EC 2.3.1.86]. Catalysed by fatty acid synthase subunit alpha, fungi type (FAS2, K00667); fatty acid synthase subunit beta, fungi type (FAS1, K00668). Genes: budding yeast FAS2, FAS1.
- Malonyl-CoA + Acetyl-CoA => Long-chain acyl-CoA. Reaction R12328: Acetyl-CoA + n Malonyl-CoA + n NADPH + n NADH + 2n H+ <=> Long-chain acyl-CoA + n CoA + n CO2 + n NADP+ + n NAD+ + n H2O [EC 2.3.1.-]. Catalysed by fatty acid synthase, bacteria type (fas, K11533).
- Malonate => Malonyl-CoA. Reaction R12300: ATP + Malonate + CoA <=> AMP + Diphosphate + Malonyl-CoA [EC 6.2.1.76, 6.2.1.-]. Catalysed by malonyl-CoA/methylmalonyl-CoA synthetase (ACSF3, K18660). Genes: human ACSF3; Arabidopsis AAE13.
- Long-chain acyl-[acyl-carrier protein] => Long-chain fatty acid. Reaction R12329: Long-chain acyl-[acyl-carrier protein] + H2O <=> Acyl-carrier protein + Long-chain fatty acid [EC 3.1.2.14, 3.1.2.21]. Catalysed by medium-chain acyl-[acyl-carrier-protein] hydrolase (MCH, K01071); fatty acyl-ACP thioesterase B (FATB, K10781); fatty acyl-ACP thioesterase A (FATA, K10782). Genes: human OLAH; Arabidopsis FATB, FaTA, AT4G13050.

This pathway is Fatty acid biosynthesis.
KEGG reference pathway map00061
